A lipid-related gene of Saccharomyces cerevisiae S288c (LIPID MAPS Proteome Database).

Function: Component of the GPI transamidase complex. May be involved in the recognition of either the GPI attachment signal or the lipid portion of GPI. {ECO:0000269 PubMed:12802054}.
Pathway: Glycolipid biosynthesis; glycosylphosphatidylinositol- anchor biosynthesis.
Similarity: Belongs to the PIGU family. {ECO:0000305}.
Subcellular Location: Endoplasmic reticulum membrane {ECO:0000305}; Multi-pass membrane protein {ECO:0000305}.
Subunit: Forms a complex with GPI16, GPI17, GPI8 and GAA1. {ECO:0000269 PubMed:12802054}.
KEGG pathways: Glycosylphosphatidylinositol(GPI)-anchor biosynthesis; Metabolic pathways
GO process: attachment of GPI anchor to protein (IMP); cell cycle (IEA); cell division (IEA)
GO component: GPI-anchor transamidase complex (IMP)
Domains: GPI transamidase subunit PIG-U

The entry described above is GAB1, Gab1p (Saccharomyces cerevisiae S288c).